Glycosylphosphatidylinositol (GPI)-anchor biosynthesis in Arabidopsis thaliana
Subsystem of Published model iRS1597, a genome-scale metabolic model of Arabidopsis thaliana. It holds 3 reactions and 22 genes.
The model file names no subsystems; reactions are grouped by the subsystem or pathway that their identifiers have in BiGG, VMH, KEGG or MetaCyc, so a group may be only a fragment of its pathway.

1. R05916_c (R05916_c)
   UDP-N-acetyl-D-glucosamine + 1-Phosphatidyl-D-myo-inositol → UDP + Glycan (G00143_c)  (cytoplasm)
   Genes: SETH2 [AT3G45100]

2. R05919_c (R05919_c)
   Dolichyl phosphate D-mannose + Glycan (G00145_c) → Dolichyl phosphate + Glycan (G00146_c)  (cytoplasm)
   Genes: CALS1 [AT1G05570] or AT1G11880 or AT1G14070 or FUT6 [AT1G14080] or EBS3 [AT1G16900] or EBS1 [AT1G71220] or FUT13 [AT1G71990] or AT1G78800 or FUT2 [AT2G03210] or CALS5 [AT2G13680] or FUT10 [AT2G15350] or FUT5 [AT2G15370] or LEW3 [AT2G40190] or AT2G44660 or GAUT9 [AT3G02350] or QUA1 [AT3G25140] or SQD2 [AT5G01220] or ALG10 [AT5G02410] or AT5G14850 or PNT1 [AT5G22130] or AT5G38460

3. R05922_c (R05922_c)
   Dolichyl phosphate D-mannose + Glycan (G00148_c) → Dolichyl phosphate + Glycan (G00149_c)  (cytoplasm)
   Genes: CALS1 [AT1G05570] or AT1G11880 or AT1G14070 or FUT6 [AT1G14080] or EBS3 [AT1G16900] or EBS1 [AT1G71220] or FUT13 [AT1G71990] or AT1G78800 or FUT2 [AT2G03210] or CALS5 [AT2G13680] or FUT10 [AT2G15350] or FUT5 [AT2G15370] or LEW3 [AT2G40190] or AT2G44660 or GAUT9 [AT3G02350] or QUA1 [AT3G25140] or SQD2 [AT5G01220] or ALG10 [AT5G02410] or AT5G14850 or PNT1 [AT5G22130] or AT5G38460